Organism: Mus musculus
Source: TRRUST v2
Content: regulatory links found by sentence-based text mining and checked by hand

Activated targets (1):
- Hbb (hemoglobin beta chain complex): PMID 10891470, 14597626, 20236933

Repressed targets (1):
- Abcc6 (ATP-binding cassette, sub-family C member 6): PMID 21281810

Targets, direction not stated (8):
- Tnf (tumor necrosis factor): PMID 9826775
- Il2 (interleukin 2): PMID 10574923
- Hbb-b1 (hemoglobin, beta adult major chain): PMID 12672691, 17428799, 18308612
- Epb42 (erythrocyte membrane protein band 4.2): PMID 10395794
- Gcm2 (glial cells missing homolog 2): PMID 22174410
- Hbb-bs (hemoglobin, beta adult s chain): PMID 20236933
- Tyms (thymidylate synthase): PMID 8920981
- Hmbs (hydroxymethylbilane synthase): PMID 2771941

Transcription factor: Nfe2 (nuclear factor, erythroid derived 2)
